Lysine biosynthesis in an unnamed organism
Subsystem of hp26695 (BioModels MODEL2404260001), a genome-scale metabolic model of an unnamed organism. It holds 12 reactions and 12 genes.
The model assigns no subsystems; reactions are grouped by the KEGG pathway of their KEGG reaction, so a group may be only a fragment of its pathway.

1. Dihydrodipicolinate reductase (NADPH) (DHDPRy), EC 1.3.1.26
   2,3-Dihydrodipicolinate + H+ + NADPH -> 2,3,4,5-Tetrahydrodipicolinate + NADP+  (cytosol)
   Genes: dapB [HP0510]

2. Tetrahydrodipicolinate succinylase (THDPS), EC 2.3.1.117
   H2O + Succinyl-CoA + 2,3,4,5-Tetrahydrodipicolinate -> N-Succinyl-2-L-amino-6-oxoheptanedioate + CoA  (cytosol)
   Genes: dapD [HP0626]

3. Succinyldiaminopimelate transaminase (SDPTA), EC 2.6.1.17
   2-Oxoglutarate + N-Succinyl-LL-2,6-diaminoheptanedioate <-> L-Glutamate + N-Succinyl-2-L-amino-6-oxoheptanedioate  (cytosol)
   Genes: HP0624

4. Aspartate kinase (ASPK), EC 2.7.2.4
   L-Aspartate + ATP C10H12N5O13P3 -> 4-Phospho-L-aspartate + ADP C10H12N5O10P2  (cytosol)
   Genes: lysC [HP1229]

5. Aspartate-semialdehyde dehydrogenase (ASAD), EC 1.2.1.11
   L-Aspartate 4-semialdehyde + NADP+ + Phosphate <-> 4-Phospho-L-aspartate + H+ + NADPH  (cytosol)
   Genes: asd [HP1189]

6. Homoserine dehydrogenase (NADPH) (HSDy), EC 1.1.1.3
   L-Homoserine + NADP+ <-> L-Aspartate 4-semialdehyde + H+ + NADPH  (cytosol)
   Genes: hom [HP0822]

7. Succinyl-diaminopimelate desuccinylase (SDPDS), EC 3.5.1.18
   N-Succinyl-LL-2,6-diaminoheptanedioate + H2O -> LL-2,6-Diaminoheptanedioate + Succinate  (cytosol)
   Genes: dapE [HP0212]

8. Diaminopimelate epimerase (DAPE), EC 5.1.1.7
   LL-2,6-Diaminoheptanedioate <-> Meso-2,6-Diaminoheptanedioate  (cytosol)
   Genes: dapF [HP0566]

9. Diaminopimelate decarboxylase (DAPDC), EC 4.1.1.20
   Meso-2,6-Diaminoheptanedioate + H+ -> L-Lysine + CO2  (cytosol)
   Genes: lysA [HP0290]

10. Saccharopine dehydrogenase  NAD  L lysine forming (SACCD2), EC 1.5.1.7
   L Saccharopine + H2O + NAD+ <-> 2-Oxoglutarate + H+ + L-Lysine + NADH  (cytosol)
   Genes: HP1507

11. UDP-N-acetylmuramoyl-L-alanyl-D-glutamyl-meso-2,6-diaminopimelate synthetase (UAAGDS), EC 6.3.2.13
   UDP-N-acetylmuramoyl-L-alanyl-D-glutamate + Meso-2,6-Diaminoheptanedioate + ATP C10H12N5O13P3 -> UDP-N-acetylmuramoyl-L-alanyl-D-gamma-glutamyl-meso-2,6-diaminopimelate + ADP C10H12N5O10P2 + H+ + Phosphate  (cytosol)
   Genes: murE [HP1494]

12. UDP-N-acetylmuramoyl-L-alanyl-D-glutamyl-meso-2,6-diaminopimeloyl-D-alanyl-D-alanine synthetase (UGMDDS), EC 6.3.2.10, 6.3.2.15
   D-Alanyl-D-alanine + ATP C10H12N5O13P3 + UDP-N-acetylmuramoyl-L-alanyl-D-gamma-glutamyl-meso-2,6-diaminopimelate -> ADP C10H12N5O10P2 + H+ + Phosphate + UDP-N-acetylmuramoyl-L-alanyl-D-glutamyl-meso-2,6-diaminopimeloyl-D-alanyl-D-alanine  (cytosol)
   Genes: HP0740